PYGB: innate immunity interactions
Curated in InnateDB. Organism: Homo sapiens.

ZFP41 interacts with PYGB (physical association). anti tag coimmunoprecipitation, epithelial cell, embryonic kidney cell line, PMID 26186194